C4a-C6a:C2c+*-*+O6a:O4a-O6a
KEGG reaction class RC00272 (atom-type changes at the reaction centre, the different atoms and the matched atoms)

[Substrate-product pairs]
  Formate / 2-Hydroxy-5-methyl-cis,cis-muconic semialdehyde

[Reactions]
  2-Hydroxy-5-methyl-cis,cis-muconic semialdehyde + H2O <=> Formate + (4E)-2-Oxohexenoic acid (R05296)
  2-Hydroxy-5-methyl-cis,cis-muconic semialdehyde + H2O <=> Formate + 2-Hydroxy-cis-hex-2,4-dienoate (R05865)

[Pathways]
  Degradation of aromatic compounds (rn01220)

[Orthologs]
  2-hydroxymuconate-semialdehyde hydrolase [EC:3.7.1.9] (K10216)
